Organism: Rhizobium etli (strain CIAT 652)

Sub-pathway: heme O from protoheme
Step 1 of 1: Protoheme IX farnesyltransferase, gene ctaB (RHECIAT_CH0001049), UniProt B3PSB2, EC 2.5.1.141
  heme b + (2E,6E)-farnesyl diphosphate + H2O = Fe(II)-heme o + diphosphate [RHEA:28070]
  Location: Cell inner membrane; Multi-pass membrane protein
  Function: Converts heme B (protoheme IX) to heme O by substitution of the vinyl group on carbon 2 of heme B porphyrin ring with a hydroxyethyl farnesyl side group.
  Evidence for the pathway: by sequence model

Pathway: heme O biosynthesis (porphyrin-containing compound metabolism) in Rhizobium etli (strain CIAT 652).
